A KEGG ortholog group

## Functional classification
- KEGG Orthology (KO) > Brite Hierarchies > Protein families: signaling and cellular processes > Transporters
- Transporters > Major facilitator superfamily (MFS) > Organic acid transporters > Phenylproprionate permease (PPP) family

Name of this ortholog: MFS transporter, PPP family, 3-phenylpropionic acid transporter
KEGG ortholog K05820
Symbol: hcaT

## Genes in model organisms
- Escherichia coli K-12 MG1655: hcaT
- Pseudomonas aeruginosa PAO1: PA1682, PA2068

## Cross-references
- COG: COG0477
- TC: 2.A.1.27
